Zfp513 (zinc finger protein 513)
Mus musculus, TRRUST v2

Content: regulatory links found by sentence-based text mining and checked by hand

Targets, direction not stated (4):
- Pax6 (paired box 6): PMID 20797688
- Sp4 (trans-acting transcription factor 4): PMID 20797688
- Rbp3 (retinol binding protein 3, interstitial): PMID 20797688
- Arr3 (arrestin 3, retinal): PMID 20797688
